# RIM11

Organism: Saccharomyces cerevisiae
Source: iPTMnet
Note: the organism is that of the substrates

Substrates (phosphorylation sites) (4):
- NPL3 (mRNA-binding protein NPL3): S356 (PhosphoGRID); PMID 21177495
- UME6 (DNA-binding transcriptional regulator UME6): S107 (PhosphoGRID); T103 (PhosphoGRID); T99 (PhosphoGRID); PMID 10891485, 19779198, 21177495, 9372955
- IME1 (transcription factor IME1): S302 (PhosphoGRID); S306 (PhosphoGRID); Y359 (PhosphoGRID); Y359 (RLIMS-P); PMID 15282298
- CIN5 (Cin5p): T192 (PhosphoGRID); PMID 19774548
